dimethyl lignoceric acid (cpd15951) in ModelSEED biochemistry

formula C26H51O2, charge -1, mass 395.0

BiGG dmlgnc

Formed in:
- 2 NADPH + 3 H+ + D-methylmalonyl-CoA + methyl behenic acid <=> H2O + 2 NADP + CoA + CO2 + dimethyl lignoceric acid (rxn10725)
Consumed in:
- 2 NADPH + 3 H+ + D-methylmalonyl-CoA + dimethyl lignoceric acid <=> H2O + 2 NADP + CoA + CO2 + tri-methyl hexacosanoate (rxn10715)